A biochemical reaction

[Equation]
L-Serine <=> Dehydroalanine + H2O

[Compounds]
H2O (C00001, H2O)
L-Serine (C00065, C3H7NO3)
Dehydroalanine (C02218, C3H5NO2)

[Substrate-product pairs]
L-Serine / Dehydroalanine (RC00331)

[Pathways]
Cysteine and methionine metabolism (map00270)
Metabolic pathways (map01100)

The reaction described above: L-serine hydro-lyase
KEGG reaction R00590

[Enzymes]
L-serine ammonia-lyase (EC 4.3.1.17)

[Orthologs]
L-serine dehydratase (sdaA, sdaB, K01752): human SDS; E. coli sdaA, sdaB, tdcG
L-serine/L-threonine ammonia-lyase (SDS, SDH, K17989): human SDS, SDSL; budding yeast CHA1

[Comment]
a part of multi-step reaction
ec 4.3.1.17 (see R00220, R00590+R08698)
unclear reaction (see R00590+R08699)

[Cross-references]
RHEA: 40666
